Stard4 (MGI:MGI:2156764)
Organism: Mus musculus
Type: Gene Ontology causal activity model

Annotated activities:
- Stard4 has cholesterol binding [PMID 12011453]
Other statements:
- Stard4 (located in mitochondrion) [PMID 12011453]